MNXR142814: Dolichyl-phosphate-mannose-glycolipid alpha-mannosyltransferase (uterus)

Reaction: Dolichol phosphate, human uterine homolog (MNXM1107956) + (alpha-D-Mannosyl)5-beta-D-mannosyl-diacetylchitobiosyldiphosphodolichol, human uterine homolog (MNXM9449) = Dolichyl phosphate D-mannose (MNXM2667) + (alpha-D-Mannosyl)4-beta-D-mannosyl-diacetylchitobiosyldiphosphodolichol, human uterine homolog (MNXM7931)
Not balanced or not checked.
Compounds:
- Dolichol phosphate, human uterine homolog (MNXM1107956; biggM:dolp_U), C25H43O4P, charge -2, SMILES CC(C)=CCC/C(C)=C/CC/C(C)=C/CC/C(C)=C\CCC(C)CCOP(=O)([O-])[O-]
- (alpha-D-Mannosyl)5-beta-D-mannosyl-diacetylchitobiosyldiphosphodolichol, human uterine homolog (MNXM9449; biggM:m5mpdol_U)
- Dolichyl phosphate D-mannose (MNXM2667; sabiorkM:6903), C31H55O9P, charge 0, SMILES CC(C)=CCC/C(C)=C/CC/C(C)=C/CC/C(C)=C\CCC(C)CCOP(=O)(O)O[C@@H]1O[C@H](CO)[C@@H](O)[C@H](O)[C@@H]1O
- (alpha-D-Mannosyl)4-beta-D-mannosyl-diacetylchitobiosyldiphosphodolichol, human uterine homolog (MNXM7931; biggM:m4mpdol_U), C71H120N2O42P2, charge -2, SMILES CC(=O)N[C@H]1[C@H](O[C@H]2[C@H](O)[C@@H](NC(C)=O)[C@@H](OP(=O)([O-])OP(=O)([O-])OCCC(C)CC/C=C(/C)CC/C=C(\C)CC/C=C(\C)CCC=C(C)C)O[C@@H]2CO)O[C@H](CO)[C@@H](O[C@@H]2O[C@H](CO[C@H]3O[C@H](CO)[C@@H](O)[C@H](O)[C@@H]3O)[C@@H](O)[C@H](O[C@H]3O[C@H](CO)[C@@H](O)[C@H](O)[C@@H]3O[C@H]3O[C@H](CO)[C@@H](O)[C@H](O)[C@@H]3O[C@@H]3O[C@H](CO)[C@@H](O)[C@H](O)[C@@H]3O)[C@@H]2O)[C@@H]1O

The same reaction in each source database:
- BiGG DOLPMT1_Uer (Dolichyl-phosphate-mannose-glycolipid alpha-mannosyltransferase (uterus)): H+ + 0.1 Dolichol phosphate, human uterine homolog + 0.1 (alpha-D-Mannosyl)5-beta-D-mannosyl-diacetylchitobiosyldiphosphodolichol, human uterine homolog = 0.1 Dolichyl phosphate D-mannose, human uterine homolog + 0.1 (alpha-D-Mannosyl)4-beta-D-mannosyl-diacetylchitobiosyldiphosphodolichol, human uterine homolog
